3'-dehydrolutein
Mus musculus, Comparative Toxicogenomics Database, MeSH C532308

Interactions in context:
- [BCO2 protein affects the metabolism of Lutein] which results in increased abundance of 3'-dehydrolutein (PMID 21106934)
